YNCE0012W (SGD:S000006550)
GO-CAM causal activity model. Organism: Saccharomyces cerevisiae S288C.

Annotated activities:
- YNCE0012W acts in translational elongation [curator inference: PMID 9023104]
- YNCE0012W has triplet codon-amino acid adaptor activity [match to sequence model: PMID 9023104]
Other statements:
- YNCE0012W (located in cytosol) [curator inference: PMID 9023104]